Ligand: Cd59b
Organism: Mus musculus
Protein name: CD59B glycoprotein

Receptors in cell-cell communication lists:
Cd2 (T-cell surface antigen CD2): listed by LIANA mouse consensus
Stab1 (Stabilin-1): listed by LIANA mouse consensus